Vildagliptin
Mus musculus, Comparative Toxicogenomics Database, MeSH D000077597

Interactions in context:
- Vildagliptin inhibits the reaction [Carbon Tetrachloride results in increased expression of ACTA2 protein] (PMID 32956689)
- Vildagliptin inhibits the reaction [Carbon Tetrachloride results in increased expression of COL1A1 mRNA] (PMID 32956689)
- Vildagliptin inhibits the reaction [Carbon Tetrachloride results in increased activity of GPT protein] (PMID 32956689)
- Vildagliptin inhibits the reaction [Carbon Tetrachloride results in increased phosphorylation of MAPK1 protein] (PMID 32956689)
- Vildagliptin inhibits the reaction [Carbon Tetrachloride results in increased phosphorylation of MAPK3 protein] (PMID 32956689)
- Vildagliptin inhibits the reaction [Carbon Tetrachloride results in increased expression of NFKBIA mRNA] (PMID 32956689)
- Vildagliptin inhibits the reaction [Carbon Tetrachloride results in increased expression of PDGFB protein] (PMID 32956689)
- Vildagliptin inhibits the reaction [Carbon Tetrachloride results in increased expression of RELA mRNA] (PMID 32956689)
- Vildagliptin inhibits the reaction [Carbon Tetrachloride results in increased phosphorylation of RELA protein] (PMID 32956689)
- Vildagliptin inhibits the reaction [Carbon Tetrachloride results in increased expression of TGFB1 mRNA] (PMID 32956689)
- Vildagliptin inhibits the reaction [Carbon Tetrachloride results in increased expression of TGFB1 protein] (PMID 32956689)
- Vildagliptin inhibits the reaction [Carbon Tetrachloride results in increased expression of TIMP1 protein] (PMID 32956689)
- Vildagliptin inhibits the reaction [Carbon Tetrachloride results in increased expression of TNF protein] (PMID 32956689)

Effects on cell and tissue processes:
- Vildagliptin inhibits the reaction [[Carbon Tetrachloride affects collagen metabolic process] which results in increased abundance of Hydroxyproline], in Liver (PMID 32956689)
- Vildagliptin inhibits the reaction [Carbon Tetrachloride results in increased inflammatory response], in Liver (PMID 32956689)
- Vildagliptin inhibits the reaction [Carbon Tetrachloride results in increased L-aspartate:2-oxoglutarate aminotransferase activity], in Serum (PMID 32956689)
